ANKRD54
Organism: Homo sapiens
Identifier: Q6NXT1
Protein name: Ankyrin repeat domain-containing protein 54

Regulation collected from pathway and interaction resources:
- PRKCD (Protein kinase C delta type) activates ANKRD54 [SIGNOR; PMID 28924458]
- AR (Androgen receptor) regulates transcription of ANKRD54 [HTRIdb; PMID 20610535]
- Binding partners, no direction known: TULP3 [HINT, HuRI, IntAct; PMID 33961781, 35271311, 25416956, 31515488, 32296183]

Intercellular roles and location: intracellular